Organism: Homo sapiens
Source: CollecTRI2
Regulator class: DNA-binding transcription factor
Content: signed links from curated resources and from text mining of abstracts (ExTRI2); counts in brackets are statements of an increase or a decrease

Activated targets (28):
- HMGA1 (high mobility group AT-hook 1): ExTRI2; PMID 35238991
- MUTYH (mutY DNA glycosylase): ExTRI2; PMID 32552916
- MYOD1 (myogenic differentiation 1): ExTRI2, TFactS, SIGNOR, GEREDB (12 up, 7 down); PMID 18854138, 17548510, 15501225, 18508329, 29900636, 17396232, 19329572, 19756142 and 12 more
- DES (desmin): ExTRI2; PMID 17396232
- FOXD3 (forkhead box D3): ExTRI2 (2 up, 0 down); PMID 23266330, 26256212
- ROR1 (ROR family WNT receptor 1): ExTRI2; PMID 28790171
- CKM (creatine kinase, M-type): ExTRI2; PMID 20178747
- GPR39 (G protein-coupled receptor 39): ExTRI2 (2 up, 0 down); PMID 29079520
- PLAGL1 (PLAG1 like zinc finger 1): ExTRI2 (3 up, 0 down); PMID 29079520
- SOX10 (SRY-box transcription factor 10): ExTRI2; PMID 23266330
- VANGL2 (VANGL planar cell polarity protein 2): ExTRI2; PMID 22084027
- IGF1 (insulin like growth factor 1): ExTRI2; PMID 25594525
- NES (nestin): ExTRI2; PMID 17239845
- MET (MET proto-oncogene, receptor tyrosine kinase): ExTRI2; PMID 12865925
- EFNA1 (ephrin A1): ExTRI2; PMID 25123133
- EPHA3 (EPH receptor A3): ExTRI2; PMID 25123133
- ID3 (inhibitor of DNA binding 3): ExTRI2, NTNU Curated (5 up, 0 down); PMID 19458195, 22862948, 35238991
- MIR486-1 (microRNA 486-1): ExTRI2; PMID 27714819
- ENO3 (enolase 3): ExTRI2; PMID 20178747
- CNR1 (cannabinoid receptor 1): ExTRI2 (2 up, 0 down); PMID 30262909, 19509271
- MITF (melanocyte inducing transcription factor): ExTRI2; PMID 37823232
- MYF5 (myogenic factor 5): ExTRI2, SIGNOR, GEREDB (17 up, 4 down); PMID 18066051, 29681515, 29900636, 22863532, 31534153, 17396232, 19756142, 19329572 and 8 more
- FGF2 (fibroblast growth factor 2): ExTRI2; PMID 25594525
- SNAI2 (snail family transcriptional repressor 2): ExTRI2; PMID 23266330
- ID2 (inhibitor of DNA binding 2): ExTRI2, GEREDB (4 up, 0 down); PMID 19458195, 21041476
- SLK (STE20 like kinase): ExTRI2; PMID 15052621
- SOX9 (SRY-box transcription factor 9): ExTRI2; PMID 31430446
- MYH7 (myosin heavy chain 7): ExTRI2 (2 up, 0 down); PMID 32552916, 25794679

Repressed targets (21):
- CDON (cell adhesion associated, oncogene regulated): ExTRI2; PMID 32103583
- PRDM12 (PR/SET domain 12): ExTRI2; PMID 28625870
- AXIN2 (axin 2): ExTRI2; PMID 27144473
- SVEP1 (sushi, von Willebrand factor type A, EGF and pentraxin domain containing 1): ExTRI2; PMID 20052625
- ITGB1 (integrin subunit beta 1): ExTRI2; PMID 18802040
- DBX1 (developing brain homeobox 1): ExTRI2; PMID 28625870
- FOXO1 (forkhead box O1): ExTRI2 (1 up, 1 down); PMID 8889501, 11607823
- MYOG (myogenin): ExTRI2 (2 up, 6 down); PMID 22710712, 17548510, 16608873, 15501225, 19221588, 26200109, 24554430
- AGER (advanced glycosylation end-product specific receptor): ExTRI2, NTNU Curated (0 up, 3 down); PMID 22328527, 24554430
- NCAM1 (neural cell adhesion molecule 1): ExTRI2; PMID 25123133
- CXCR4 (C-X-C motif chemokine receptor 4): ExTRI2; PMID 18802040
- NF1 (neurofibromin 1): ExTRI2; PMID 29139538
- SPRY1 (sprouty RTK signaling antagonist 1): ExTRI2; PMID 20144785
- CDKN1C (cyclin dependent kinase inhibitor 1C): ExTRI2; PMID 27415617
- CD34 (CD34 molecule): ExTRI2; PMID 18802040
- FOXC2 (forkhead box C2): ExTRI2; PMID 21143873
- CD9 (CD9 molecule): ExTRI2; PMID 25890097
- PRMT5 (protein arginine methyltransferase 5): ExTRI2; PMID 26484239
- PAX3 (paired box 3): ExTRI2, GEREDB; PMID 18513381, 16323077
- UCP1 (uncoupling protein 1): ExTRI2; PMID 28535373
- PRDM16 (PR/SET domain 16): ExTRI2 (1 up, 3 down); PMID 28535373, 27346341, 10554606

Targets with no sign in the literature, given a positive sign by the database's default rules (16):
- APOBEC2 (apolipoprotein B mRNA editing enzyme catalytic subunit 2): ExTRI2; PMID 34571854
- CALCR (calcitonin receptor): ExTRI2; PMID 22562803
- CAMK1D (calcium/calmodulin dependent protein kinase ID): ExTRI2; PMID 18198279
- CDC20 (cell division cycle 20): ExTRI2; PMID 22862948
- CDKN1A (cyclin dependent kinase inhibitor 1A): ExTRI2; PMID 18808442
- CNTFR (ciliary neurotrophic factor receptor): ExTRI2; PMID 18198279
- DNMT3B (DNA methyltransferase 3 beta): ExTRI2; PMID 34571854
- EYA4 (EYA transcriptional coactivator and phosphatase 4): ExTRI2; PMID 18198279
- GBX1 (gastrulation brain homeobox 1): ExTRI2; PMID 18198279
- ICAM1 (intercellular adhesion molecule 1): ExTRI2; PMID 28658631
- KCNK2 (potassium two pore domain channel subfamily K member 2): ExTRI2; PMID 18198279
- LIX1 (limb and CNS expressed 1): ExTRI2; PMID 25205686
- PPARGC1A (PPARG coactivator 1 alpha): ExTRI2; PMID 34411972
- SDC2 (syndecan 2): ExTRI2; PMID 28658631
- SIX1 (SIX homeobox 1): ExTRI2; PMID 20471971
- TENM4 (teneurin transmembrane protein 4): ExTRI2; PMID 22562803

Regulator: PAX7 (paired box 7)
